Relations between molecules in a Homo sapiens pathway from PathBank.
The pairs below are inferred automatically from reactions and complexes. Any citations are for those, not for the pair itself.

histamine affects HRH1 [PMID 2419744, 11238657, 12147327, 16354729, 18360087, 23333628].
1-phosphatidyl-1D-myo-inositol 4,5-bisphosphate is consumed under control of PLCB1 [PMID 11672421, 11752597, 15219998, 15343367, 17376402].
1-phosphatidyl-1D-myo-inositol 4,5-bisphosphate is used to produce 1D-myo-inositol 1,4,5-trisphosphate [PMID 7486687, 10579907, 11399424, 11672421, 11752597, 13678960 and 5 more]; 1,2-diacyl-sn-glycerol.
PLCB1 controls production of 1D-myo-inositol 1,4,5-trisphosphate [PMID 1319997, 1328213, 1708307, 2558572, 3144974, 7683662 and 35 more]; 1,2-diacyl-sn-glycerol [PMID 1333955, 1374290, 1376928, 1599430, 1644792, 1705565 and 20 more].
ITPR1 controls transport of the chemical calcium(2+) [PMID 1693919, 11413485, 12471263, 15545263, 16920709, 17429043 and 5 more].
Found in complexes with one another: GNAQ, GNB1, GNG2, HRH1 [PMID 7972043, 9238069, 10518015, 15004227, 15782186, 16099817 and 3 more].
GNAQ interacts with PLCB1 [PMID 11753430, 12193606, 16754659].
NFKB1 interacts with PRKCB.

Genes (8): GNAQ, GNB1, GNG2, HRH1, ITPR1, NFKB1, PLCB1, PRKCB
Small molecules (5): 1,2-diacyl-sn-glycerol; 1-phosphatidyl-1D-myo-inositol 4,5-bisphosphate; 1D-myo-inositol 1,4,5-trisphosphate; calcium(2+); histamine

Pathway: Phenyltoloxamine H1-Antihistamine Action